Cytochrome b (gene CYTB, UniProt Q8HCA8, BMDBP01508)

Organism: Bos taurus
Type: enzyme
General function: Energy production and conversion
Specific function: Component of the ubiquinol-cytochrome c reductase complex (complex III or cytochrome b-c1 complex) that is part of the mitochondrial respiratory chain. The b-c1 complex mediates electron transfer from ubiquinol to cytochrome c. Contributes to the generation of a proton gradient across the mitochondrial membrane that is then used for ATP synthesis.

Associated metabolites
Heme